Relations of Homo sapiens GAPDHP52 in Comparative Toxicogenomics Database, through Pathway Commons

GAPDHP52 is affected by aristolochic acid A [PMID 33212167].